Inhibition, monocarboxylate transporter 8 (MCT8) leads to Brain thyroid hormone (T4/T3) decreased
Key event relationship 3651, AOP-Wiki
Upstream event: Inhibition, monocarboxylate transporter 8 (MCT8)
Downstream event: Brain thyroid hormone (T4/T3) decreased

Part of:
- Decreased thyroid hormone levels in the brain regulated via transport, metabolism and TR activation leading to decreased cognition and motor function (AOP 610)